Pathway: tetrahydrofolate interconversion
Organism: Gluconacetobacter diazotrophicus (strain ATCC 49037 / DSM 5601 / CCUG 37298 / CIP 103539 / LMG 7603 / PAl5)

Class: One-carbon metabolism

Member: Bifunctional protein FolD, gene folD (GDI1305), UniProt A9HEL1, EC 1.5.1.5, 3.5.4.9
  (6R)-5,10-methylene-5,6,7,8-tetrahydrofolate + NADP(+) = (6R)-5,10-methenyltetrahydrofolate + NADPH [RHEA:22812]
  (6R)-5,10-methenyltetrahydrofolate + H2O = (6R)-10-formyltetrahydrofolate + H(+) [RHEA:23700]
  Function: Catalyzes the oxidation of 5,10-methylenetetrahydrofolate to 5,10-methenyltetrahydrofolate and then the hydrolysis of 5,10-methenyltetrahydrofolate to 10-formyltetrahydrofolate.
  Evidence for the pathway: by sequence model
